Potential therapeutic target proposed to block leukaemia properties induced by the presence of CBFA2T3‐GLIS2
CBFA2T3‐GLIS2‐positive acute myeloid leukaemia. A peculiar paediatric entity. Riccardo Masetti, et al. Br J Haematol. 2019 Feb;184(3):337-347. PMC6590351, F4

Potential therapeutic target proposed to block leukaemia properties induced by the presence of CBFA2T3‐GLIS2. Aurora Kinase A (AURKA) inhibitors repress proliferation interfering with cell cycle and engages terminal differentiation of megakaryoblastic leukaemia cells (Thiollier et al, ). Small peptides, such as NC128, interfere with the NHR2 domain of CBFA2T3 moiety disrupting the complex and abrogating growth of AMKL cells in‐vivo (Thirant et al, ). Treatment with GLI inhibitors interferes with expression pathway induced by CBFA2T3‐GLIS2. The specific interaction between GANT61 and GLIS2 remains to be formally demonstrated (Masetti et al, ). DiMF, dimethylfasudil.

Candidate Homo sapiens genes, from OCR of the figure and alias matching: GLIS2, CBFA2T3, AURKA
